Cpt1a (MGI:MGI:1098296)
GO-CAM causal activity model. Organism: Mus musculus.

Annotated activities:
- Cpt1a has protein binding; input Ppara [PMID 16271724]
- Cpt1a has protein binding; input Rxra [PMID 16271724]
Other statements:
- Cpt1a (located in mitochondrial inner membrane) [PMID 12865426]
- Cpt1a (located in mitochondrion (part of brain)) [PMID 14651853]
- Cpt1a (located in mitochondrion (part of heart)) [PMID 14651853]
- Cpt1a (located in mitochondrion (part of liver)) [PMID 14651853]
- Cpt1a (located in mitochondrion (part of metanephros)) [PMID 14651853]
- Cpt1a (located in mitochondrion) [PMID 18614015]